Pathway figure: SUMO modification cycle
Paper: Sumoylation and Human Disease Pathogenesis. Kevin D. Sarge, et al. Trends Biochem Sci. ;34(4):200-205. PMC2974900, F1

Caption: SUMO modification cycle. Before attachment to proteins, SUMO proteins [pink] must be cleaved into their mature forms by SENPs (Sentrin-specific Proteases; [purple]), which remove 4, 11, and 2 amino acids from the C-terminal ends of SUMO-1, SUMO-2, and SUMO-3, respectively. The processed SUMO proteins are then activated by conjugation to the E1 heterodimer SAE1–SAE2 [light blue], after which the SUMO is transferred to the E2 enzyme Ubc9 [gold]. Finally, SUMO is ligated to substrate proteins by an isopeptide bond between the terminal glycine on SUMO and the ε-amino group of a lysine in the substrate [green]. The efficiency of the ligation reaction is aided by SUMO ligase E3 proteins (E3; [orange]) which directly interact with both target proteins and the E2 enzyme, thereby acting as bridging factors to increase the efficiency of this reaction. SUMO polypeptides are removed from target proteins by the action of SENPs, which recovers the SUMO proteins for attachment to other proteins in another cycle of the sumoylation pathway.
